Pathway: L-lysine biosynthesis via DAP pathway
Organism: Kosmotoga olearia (strain ATCC BAA-1733 / DSM 21960 / TBF 19.5.1)

Class: Amino-acid biosynthesis

Sub-pathway: (S)-tetrahydrodipicolinate from L-aspartate
Step 3 of 4: 4-hydroxy-tetrahydrodipicolinate synthase, gene dapA (Kole_0106), UniProt C5CHX9, EC 4.3.3.7
  L-aspartate 4-semialdehyde + pyruvate = (2S,4S)-4-hydroxy-2,3,4,5-tetrahydrodipicolinate + H2O + H(+) [RHEA:34171]
  Location: Cytoplasm
  Evidence for the pathway: by sequence model

Sub-pathway: LL-2,6-diaminopimelate from (S)-tetrahydrodipicolinate (acetylase route)
Step 1 of 3: 2,3,4,5-tetrahydropyridine-2,6-dicarboxylate N-acetyltransferase, gene dapH (Kole_0104), UniProt C5CHX7, EC 2.3.1.89
  (S)-2,3,4,5-tetrahydrodipicolinate + acetyl-CoA + H2O = L-2-acetamido-6-oxoheptanedioate + CoA [RHEA:13085]
  Function: Catalyzes the transfer of an acetyl group from acetyl-CoA to tetrahydrodipicolinate.
  Evidence for the pathway: by sequence model
